CNKSR1 (connector enhancer of kinase suppressor of Ras 1)
Signalling relations curated in SPIKE. Organism: Homo sapiens.

- Interacts with: RASSF1 [PMID 15670823]; RHOH [PMID 15670823]; RHOA (IP) [PMID 15670823, 16189514]; RHOC [PMID 15670823]; BRAP [PMID 14724641]; CYTH3 (IP) [PMID 16189514]; RHPN1 (IP) [PMID 16189514]; SMAD4 (IP) [PMID 15231748, 16189514]; PRNP [PMID 18482256]; MAP2K2 (Y2H) [PMID 11909642]; RAF1 [PMID 15670823]